Relations of Homo sapiens SNHG10 in Comparative Toxicogenomics Database, through Pathway Commons
This database curates links between chemicals and genes. Its gene-to-gene pairs are inferred by rule, often only because both genes are linked to the same chemical, so the cited papers may not show a direct effect.

SNHG10 has its expression controlled by NOG [PMID 27188386].
SNHG10 is affected by Vincristine [PMID 23649840]; benzo[a]pyrene diol epoxide I [PMID 19150397]; dorsomorphin [PMID 27188386]; ethyl methanesulfonate [PMID 23649840]; formaldehyde [PMID 20655997, 23649840]; methyl methanesulfonate [PMID 23649840]; quercetin [PMID 21632981]; silicon dioxide [PMID 25895662]; testosterone [PMID 33359661]; trichostatin A [PMID 26272509, 27188386]; valproic acid [PMID 29154799].